Mechanisms by which pitavastatin and metformin act to (A) turn cancer cells sensitive to chemotherapy and (B) help to revert the exhaustion state of CD8+ T cells
Enhancing Immunotherapy in Ovarian Cancer: The Emerging Role of Metformin and Statins. Diana Luísa Almeida-Nunes, et al. Int J Mol Sci. 2024 Jan;25(1). PMC10779012, F3

Mechanisms by which pitavastatin and metformin act to (A) turn cancer cells sensitive to chemotherapy and (B) help to revert the exhaustion state of CD8+ T cells. The pitavastatin blocks drug efflux pumps and inhibits HMGCR, leading to a cascade of inhibition, including cholesterol biosynthesis. The uptake of cholesterol by the exhausted CD8+ T cells increases the stress of the endoplasmic reticulum (ER), leading to the augmented expression of transcription factor X-box binding protein 1 (XBP1), which increases the expression of inhibitory receptors (PD-1). The metformin inhibits the respiratory-chain complex 1, which mediates the activation of adenosine monophosphate-activated protein kinase (AMPK), which inhibits the mammalian target of rapamycin (mTOR) and its downstream signaling pathways. This leads to increased T cell longevity and mitochondrial oxidative phosphorylation. AMPK activation induces PPAR-gamma coactivator 1α (PGC1α), which increases mitochondrial activity and synergistically suppresses tumor growth by phosphorylation of programmed cell death protein ligand-1 (PD-L1). CD8+ T cells are immune active when they have the ligation MHC II with TCR/CD4; on the contrary, when they express the receptor PD-1, they are immune inactive. So, for example, using an antibody to PD-1 allows the inhibition of ligation to PD-1 with PDL-1, and the CD8+ T cell stays active. Figure created in BioRender.com (accessed on 24th of November 2023)

Text mining of the figure suggests these Homo sapiens genes: HMGCR, MTOR, CD4
